Glycolysis in Streptococcus thermophilus (strain CNRZ 1066)

Class: Carbohydrate degradation

Sub-pathway: D-glyceraldehyde 3-phosphate and glycerone phosphate from D-glucose
Step 2 of 4: Glucose-6-phosphate isomerase, gene pgi (str0194), UniProt Q5M1N9, EC 5.3.1.9
  alpha-D-glucose 6-phosphate = beta-D-fructose 6-phosphate [RHEA:11816]
  Location: Cytoplasm
  Evidence for the pathway: by sequence model

Sub-pathway: D-glyceraldehyde 3-phosphate from glycerone phosphate
Step 1 of 1: Triosephosphate isomerase, gene tpiA (str0488), UniProt Q5M100, EC 5.3.1.1
  D-glyceraldehyde 3-phosphate = dihydroxyacetone phosphate [RHEA:18585]
  Location: Cytoplasm
  Evidence for the pathway: by sequence model

Sub-pathway: pyruvate from D-glyceraldehyde 3-phosphate
Step 2 of 5: Phosphoglycerate kinase, gene pgk (str1782), UniProt Q5LY23, EC 2.7.2.3
  (2R)-3-phosphoglycerate + ATP = (2R)-3-phospho-glyceroyl phosphate + ADP [RHEA:14801]
  Location: Cytoplasm
  Evidence for the pathway: by sequence model
Step 3 of 5: 2,3-bisphosphoglycerate-dependent phosphoglycerate mutase, gene gpmA (str1204), UniProt Q5LZF1, EC 5.4.2.11
  (2R)-2-phosphoglycerate = (2R)-3-phosphoglycerate [RHEA:15901]
  Evidence for the pathway: by sequence model
Step 4 of 5: Enolase, gene eno (str0635), UniProt Q5M0M5, EC 4.2.1.11
  (2R)-2-phosphoglycerate = phosphoenolpyruvate + H2O [RHEA:10164]
  Cofactors: Mg(2+)
  Location: Cytoplasm. Secreted. Cell surface
  Evidence for the pathway: by sequence model
